Pathway: biotin biosynthesis
Organism: Citrobacter freundii

Class: Cofactor biosynthesis

Sub-pathway: 7,8-diaminononanoate from 8-amino-7-oxononanoate (SAM route)
Step 1 of 1: Adenosylmethionine-8-amino-7-oxononanoate aminotransferase, gene bioA, UniProt P13071, EC 2.6.1.62
  (8S)-8-amino-7-oxononanoate + S-adenosyl-L-methionine = S-adenosyl-4-methylsulfanyl-2-oxobutanoate + (7R,8S)-7,8-diammoniononanoate [RHEA:16861]
  Cofactors: pyridoxal 5'-phosphate
  Location: Cytoplasm

Sub-pathway: biotin from 7,8-diaminononanoate
Step 2 of 2: Biotin synthase, gene bioB, UniProt P12997, EC 2.8.1.6
  (4R,5S)-dethiobiotin + (sulfur carrier)-SH + 2 reduced [2Fe-2S]-[ferredoxin] + 2 S-adenosyl-L-methionine = (sulfur carrier)-H + biotin + 2 5'-deoxyadenosine + 2 L-methionine + 2 oxidized [2Fe-2S]-[ferredoxin] [RHEA:22060]
  Cofactors: [4Fe-4S] cluster, [2Fe-2S] cluster
  Function: Catalyzes the conversion of dethiobiotin (DTB) to biotin by the insertion of a sulfur atom into dethiobiotin via a radical-based mechanism.
